allatostatins MIP
KEGG ortholog K26204
Symbol: MIP

[Functional classification]
* KEGG Orthology (KO) > Not Included in Pathway or Brite > Unclassified: signaling and cellular processes > Signaling proteins

[Genes in model organisms]
* Drosophila melanogaster (fruit fly): Mip

[Cross-references]
* GO: 0005184

[References]
* Vanden Broeck J. Neuropeptides and their precursors in the fruitfly, Drosophila melanogaster. Peptides 22:241-54 (2001) PMID:11179818
